Organism: Homo sapiens
Type: enzyme
EC: 2.3.1.15, 2.3.1.51
Location: Endoplasmic reticulum membrane; Multi-pass membrane protein
General function: Involved in acyltransferase activity
Specific function: Esterifies acyl-group from acyl-ACP to the sn-1 position of glycerol-3-phosphate, an essential step in glycerolipid biosynthesis. Overexpression activates the mTOR pathway.
Domains: Acyltransferase (PF01553)

Reactions
Acyl-CoA+Glycerol 3-phosphate = Coenzyme A+1-acyl-sn-glycerol 3-phosphate (experimental data; R00851)
Acyl-[acyl-carrier protein] + Glycerol 3-phosphate = 1-Acyl-sn-glycerol 3-phosphate + Acyl-carrier protein (experimental data; R09380)

Associated metabolites
LysoPA(0:0/16:0); LysoPA(0:0/18:0); LysoPA(0:0/18:1(9Z)); LysoPA(0:0/18:2(9Z,12Z)); LysoPA(16:0/0:0); LysoPA(18:0/0:0); LysoPA(18:1(9Z)/0:0); LysoPA(18:2(9Z,12Z)/0:0); TG(10:0/10:0/10:0); TG(16:0/16:0/16:0); TG(16:0/16:0/18:0); TG(16:0/16:0/20:0); TG(16:0/16:0/16:1(9Z)); TG(16:0/16:0/18:1(9Z)); TG(16:0/16:0/20:1(11Z)); TG(16:0/16:0/18:2(9Z,12Z)); TG(16:0/16:0/20:4(5Z,8Z,11Z,14Z)); TG(16:0/18:0/18:0); TG(16:0/18:0/20:0); TG(16:0/18:0/18:1(9Z)); TG(16:0/18:0/20:1(11Z)); TG(16:0/18:0/18:2(9Z,12Z)); TG(16:0/18:0/20:4(5Z,8Z,11Z,14Z)); TG(16:0/20:0/20:0); TG(16:0/20:0/20:1(11Z)); TG(16:0/20:0/20:4(5Z,8Z,11Z,14Z)); TG(16:0/16:1(9Z)/18:0); TG(16:0/16:1(9Z)/20:0); TG(16:0/16:1(9Z)/16:1(9Z)); TG(16:0/16:1(9Z)/18:1(9Z)); TG(16:0/16:1(9Z)/20:1(11Z)); TG(16:0/16:1(9Z)/18:2(9Z,12Z)); TG(16:0/16:1(9Z)/20:4(5Z,8Z,11Z,14Z)); TG(16:0/18:1(9Z)/20:0); TG(16:0/18:1(9Z)/18:1(9Z)); TG(16:0/18:1(9Z)/20:1(11Z)); TG(16:0/18:1(9Z)/18:2(9Z,12Z)); TG(16:0/18:1(9Z)/20:4(5Z,8Z,11Z,14Z)); TG(16:0/20:1(11Z)/20:1(11Z)); TG(16:0/20:1(11Z)/20:4(5Z,8Z,11Z,14Z)); TG(16:0/18:2(9Z,12Z)/20:0); TG(16:0/18:2(9Z,12Z)/20:1(11Z)); TG(16:0/18:2(9Z,12Z)/18:2(9Z,12Z)); TG(16:0/18:2(9Z,12Z)/20:4(5Z,8Z,11Z,14Z)); TG(16:0/20:4(5Z,8Z,11Z,14Z)/20:4(5Z,8Z,11Z,14Z)); TG(18:0/18:0/18:0); TG(18:0/18:0/20:0); TG(18:0/18:0/18:1(9Z)); TG(18:0/18:0/20:1(11Z)); TG(18:0/18:0/18:2(9Z,12Z)); TG(18:0/18:0/20:4(5Z,8Z,11Z,14Z)); TG(18:0/20:0/20:0); TG(18:0/20:0/20:1(11Z)); TG(18:0/20:0/20:4(5Z,8Z,11Z,14Z)); TG(18:0/18:1(9Z)/20:0); TG(18:0/18:1(9Z)/18:1(9Z)); TG(18:0/18:1(9Z)/20:1(11Z)); TG(18:0/18:1(9Z)/18:2(9Z,12Z)); TG(18:0/18:1(9Z)/20:4(5Z,8Z,11Z,14Z)); TG(18:0/20:1(11Z)/20:1(11Z)); TG(18:0/20:1(11Z)/20:4(5Z,8Z,11Z,14Z)); TG(18:0/18:2(9Z,12Z)/20:0); TG(18:0/18:2(9Z,12Z)/20:1(11Z)); TG(18:0/18:2(9Z,12Z)/18:2(9Z,12Z)); TG(18:0/18:2(9Z,12Z)/20:4(5Z,8Z,11Z,14Z)); TG(18:0/20:4(5Z,8Z,11Z,14Z)/20:4(5Z,8Z,11Z,14Z)); TG(20:0/20:0/20:0); TG(20:0/20:0/20:1(11Z)); TG(20:0/20:0/20:4(5Z,8Z,11Z,14Z)); TG(20:0/20:1(11Z)/20:1(11Z)); TG(20:0/20:1(11Z)/20:4(5Z,8Z,11Z,14Z)); TG(20:0/20:4(5Z,8Z,11Z,14Z)/20:4(5Z,8Z,11Z,14Z)); TG(16:1(9Z)/18:0/18:0); TG(16:1(9Z)/18:0/20:0); TG(16:1(9Z)/18:0/18:1(9Z)); TG(16:1(9Z)/18:0/20:1(11Z)); TG(16:1(9Z)/18:0/18:2(9Z,12Z)); TG(16:1(9Z)/18:0/20:4(5Z,8Z,11Z,14Z)); TG(16:1(9Z)/20:0/20:0); TG(16:1(9Z)/20:0/20:1(11Z)); TG(16:1(9Z)/20:0/20:4(5Z,8Z,11Z,14Z)); TG(16:1(9Z)/16:1(9Z)/18:0); TG(16:1(9Z)/16:1(9Z)/20:0); TG(16:1(9Z)/16:1(9Z)/16:1(9Z)); TG(16:1(9Z)/16:1(9Z)/18:1(9Z)); TG(16:1(9Z)/16:1(9Z)/20:1(11Z)); TG(16:1(9Z)/16:1(9Z)/18:2(9Z,12Z)); TG(16:1(9Z)/16:1(9Z)/20:4(5Z,8Z,11Z,14Z)); TG(16:1(9Z)/18:1(9Z)/20:0); TG(16:1(9Z)/18:1(9Z)/18:1(9Z)); TG(16:1(9Z)/18:1(9Z)/20:1(11Z)); TG(16:1(9Z)/18:1(9Z)/18:2(9Z,12Z)); TG(16:1(9Z)/18:1(9Z)/20:4(5Z,8Z,11Z,14Z)); TG(16:1(9Z)/20:1(11Z)/20:1(11Z)); TG(16:1(9Z)/20:1(11Z)/20:4(5Z,8Z,11Z,14Z)); TG(16:1(9Z)/18:2(9Z,12Z)/20:0); TG(16:1(9Z)/18:2(9Z,12Z)/20:1(11Z)); TG(16:1(9Z)/18:2(9Z,12Z)/18:2(9Z,12Z)); TG(16:1(9Z)/18:2(9Z,12Z)/20:4(5Z,8Z,11Z,14Z)); TG(16:1(9Z)/20:4(5Z,8Z,11Z,14Z)/20:4(5Z,8Z,11Z,14Z)); TG(18:1(9Z)/20:0/20:0); TG(18:1(9Z)/20:0/20:1(11Z)); TG(18:1(9Z)/20:0/20:4(5Z,8Z,11Z,14Z)); TG(18:1(9Z)/18:1(9Z)/20:0); TG(18:1(9Z)/18:1(9Z)/18:1(9Z)); TG(18:1(9Z)/18:1(9Z)/20:1(11Z)); TG(18:1(9Z)/18:1(9Z)/18:2(9Z,12Z)); TG(18:1(9Z)/18:1(9Z)/20:4(5Z,8Z,11Z,14Z)); TG(18:1(9Z)/20:1(11Z)/20:1(11Z)); TG(18:1(9Z)/20:1(11Z)/20:4(5Z,8Z,11Z,14Z)); TG(18:1(9Z)/18:2(9Z,12Z)/20:0); TG(18:1(9Z)/18:2(9Z,12Z)/20:1(11Z)); TG(18:1(9Z)/18:2(9Z,12Z)/18:2(9Z,12Z)); TG(18:1(9Z)/18:2(9Z,12Z)/20:4(5Z,8Z,11Z,14Z)); TG(18:1(9Z)/20:4(5Z,8Z,11Z,14Z)/20:4(5Z,8Z,11Z,14Z)); TG(20:1(11Z)/20:1(11Z)/20:1(11Z)); TG(20:1(11Z)/20:1(11Z)/20:4(5Z,8Z,11Z,14Z)); TG(20:1(11Z)/20:4(5Z,8Z,11Z,14Z)/20:4(5Z,8Z,11Z,14Z)); TG(18:2(9Z,12Z)/20:0/20:0); TG(18:2(9Z,12Z)/20:0/20:1(11Z)); TG(18:2(9Z,12Z)/20:0/20:4(5Z,8Z,11Z,14Z)); TG(18:2(9Z,12Z)/20:1(11Z)/20:1(11Z)); TG(18:2(9Z,12Z)/20:1(11Z)/20:4(5Z,8Z,11Z,14Z)); TG(18:2(9Z,12Z)/18:2(9Z,12Z)/20:0); TG(18:2(9Z,12Z)/18:2(9Z,12Z)/20:1(11Z)); TG(18:2(9Z,12Z)/18:2(9Z,12Z)/18:2(9Z,12Z)); TG(18:2(9Z,12Z)/18:2(9Z,12Z)/20:4(5Z,8Z,11Z,14Z)); TG(18:2(9Z,12Z)/20:4(5Z,8Z,11Z,14Z)/20:4(5Z,8Z,11Z,14Z)); TG(20:4(5Z,8Z,11Z,14Z)/20:4(5Z,8Z,11Z,14Z)/20:4(5Z,8Z,11Z,14Z)); TG(16:0/14:0/16:0); TG(16:0/14:0/16:1(9Z)); TG(16:0/14:0/18:0); TG(16:0/14:0/18:1(9Z)); TG(16:0/14:0/18:2(9Z,12Z)); TG(16:0/16:0/18:1(11Z)); TG(16:0/16:0/18:3(9Z,12Z,15Z)); TG(16:0/16:0/22:6(4Z,7Z,10Z,13Z,16Z,19Z)); TG(16:1(9Z)/14:0/16:1(9Z)); TG(16:1(9Z)/14:0/18:1(11Z)); TG(16:1(9Z)/14:0/18:1(9Z)); TG(16:1(9Z)/14:0/18:2(9Z,12Z)); TG(16:1(9Z)/16:0/18:1(11Z)); TG(16:1(9Z)/16:0/18:3(9Z,12Z,15Z)); TG(16:1(9Z)/18:0/18:1(11Z)); TG(18:0/14:0/16:1(9Z)); TG(18:0/14:0/18:0); TG(18:0/14:0/18:1(11Z)); TG(18:0/14:0/18:1(9Z)); TG(18:0/14:0/18:2(9Z,12Z)); TG(18:0/16:0/18:1(11Z)); TG(18:0/16:0/18:3(9Z,12Z,15Z)); TG(18:0/18:0/18:1(11Z)); TG(18:1(11Z)/14:0/18:1(11Z)); TG(18:1(11Z)/14:0/18:1(9Z)); TG(18:1(11Z)/14:0/18:2(9Z,12Z)); TG(18:1(11Z)/16:0/18:1(11Z)); TG(18:1(11Z)/16:0/18:1(9Z)); TG(18:1(11Z)/16:0/18:2(9Z,12Z)); TG(18:1(11Z)/16:0/18:3(9Z,12Z,15Z)); TG(18:1(11Z)/16:0/20:4(5Z,8Z,11Z,14Z)); TG(18:1(11Z)/16:1(9Z)/18:1(11Z)); TG(18:1(11Z)/16:1(9Z)/18:1(9Z)); TG(18:1(11Z)/16:1(9Z)/18:2(9Z,12Z)); TG(18:1(11Z)/18:0/18:1(11Z)); TG(18:1(11Z)/18:0/18:1(9Z)); TG(18:1(11Z)/18:0/18:2(9Z,12Z)); TG(18:1(9Z)/14:0/18:1(9Z)); TG(18:1(9Z)/14:0/18:2(9Z,12Z)); TG(18:1(9Z)/14:0/20:4(5Z,8Z,11Z,14Z)); TG(18:1(9Z)/16:0/18:3(9Z,12Z,15Z)); TG(18:1(9Z)/16:0/20:2(11Z,14Z)); TG(18:1(9Z)/16:0/20:5(5Z,8Z,11Z,14Z,17Z)); TG(18:1(9Z)/16:0/22:5(7Z,10Z,13Z,16Z,19Z)); TG(18:1(9Z)/16:0/22:6(4Z,7Z,10Z,13Z,16Z,19Z)); TG(18:1(9Z)/18:0/18:3(9Z,12Z,15Z)); TG(18:1(9Z)/18:1(11Z)/18:1(9Z)); TG(18:1(9Z)/18:1(11Z)/18:2(9Z,12Z)); TG(18:1(9Z)/18:1(9Z)/18:3(6Z,9Z,12Z)); TG(18:1(9Z)/18:1(9Z)/18:3(9Z,12Z,15Z)); TG(18:1(9Z)/18:1(9Z)/20:2(11Z,14Z)); TG(18:1(9Z)/18:1(9Z)/20:3(5Z,8Z,11Z)); TG(18:1(9Z)/18:1(9Z)/20:3(8Z,11Z,14Z)); TG(18:1(9Z)/18:1(9Z)/20:5(5Z,8Z,11Z,14Z,17Z)); TG(18:1(9Z)/18:1(9Z)/22:6(4Z,7Z,10Z,13Z,16Z,19Z)); TG(18:1(9Z)/18:1(9Z)/22:1(13Z)); TG(18:1(9Z)/18:1(9Z)/22:4(7Z,10Z,13Z,16Z)); TG(18:1(9Z)/18:1(9Z)/22:5(7Z,10Z,13Z,16Z,19Z)); TG(18:2(9Z,12Z)/16:0/22:5(7Z,10Z,13Z,16Z,19Z)); TG(18:2(9Z,12Z)/14:0/18:2(9Z,12Z)); TG(18:2(9Z,12Z)/14:0/18:3(9Z,12Z,15Z)); TG(18:2(9Z,12Z)/14:0/20:4(5Z,8Z,11Z,14Z)); TG(18:2(9Z,12Z)/16:0/18:3(9Z,12Z,15Z)); TG(18:2(9Z,12Z)/16:0/20:2(11Z,14Z)); TG(18:2(9Z,12Z)/16:0/20:5(5Z,8Z,11Z,14Z,17Z)); TG(18:2(9Z,12Z)/16:0/22:6(4Z,7Z,10Z,13Z,16Z,19Z)); TG(18:2(9Z,12Z)/18:0/18:3(9Z,12Z,15Z)); TG(18:2(9Z,12Z)/18:0/22:6(4Z,7Z,10Z,13Z,16Z,19Z)); TG(18:2(9Z,12Z)/18:1(11Z)/18:2(9Z,12Z)); TG(18:2(9Z,12Z)/18:1(11Z)/20:4(5Z,8Z,11Z,14Z)); TG(18:2(9Z,12Z)/18:1(9Z)/18:3(6Z,9Z,12Z)); TG(18:2(9Z,12Z)/18:1(9Z)/18:3(9Z,12Z,15Z)); TG(18:2(9Z,12Z)/18:1(9Z)/20:5(5Z,8Z,11Z,14Z,17Z)); TG(18:2(9Z,12Z)/18:1(9Z)/20:2(11Z,14Z)); TG(18:2(9Z,12Z)/18:1(9Z)/20:3(8Z,11Z,14Z)); TG(18:2(9Z,12Z)/18:1(9Z)/22:4(7Z,10Z,13Z,16Z)); TG(18:2(9Z,12Z)/18:1(9Z)/22:5(7Z,10Z,13Z,16Z,19Z)); TG(18:2(9Z,12Z)/18:1(9Z)/22:6(4Z,7Z,10Z,13Z,16Z,19Z)); TG(18:2(9Z,12Z)/18:2(9Z,12Z)/18:3(6Z,9Z,12Z)); TG(18:2(9Z,12Z)/18:2(9Z,12Z)/18:3(9Z,12Z,15Z)); TG(18:2(9Z,12Z)/18:2(9Z,12Z)/20:2(11Z,14Z)); TG(18:2(9Z,12Z)/18:2(9Z,12Z)/20:3(8Z,11Z,14Z)); TG(18:2(9Z,12Z)/18:2(9Z,12Z)/20:5(5Z,8Z,11Z,14Z,17Z)); TG(18:2(9Z,12Z)/18:2(9Z,12Z)/22:4(7Z,10Z,13Z,16Z)); TG(18:2(9Z,12Z)/18:2(9Z,12Z)/22:5(7Z,10Z,13Z,16Z,19Z)); TG(18:2(9Z,12Z)/18:2(9Z,12Z)/22:6(4Z,7Z,10Z,13Z,16Z,19Z)); TG(18:3(9Z,12Z,15Z)/14:0/18:3(9Z,12Z,15Z)); TG(18:3(9Z,12Z,15Z)/14:0/22:6(4Z,7Z,10Z,13Z,16Z,19Z)); TG(18:3(9Z,12Z,15Z)/16:0/18:3(9Z,12Z,15Z)); TG(18:3(9Z,12Z,15Z)/16:0/22:6(4Z,7Z,10Z,13Z,16Z,19Z)); TG(18:3(9Z,12Z,15Z)/18:0/18:3(9Z,12Z,15Z)); TG(18:3(9Z,12Z,15Z)/18:1(11Z)/18:3(9Z,12Z,15Z)); TG(18:3(9Z,12Z,15Z)/18:1(9Z)/18:3(9Z,12Z,15Z)); TG(18:3(9Z,12Z,15Z)/18:1(9Z)/20:5(5Z,8Z,11Z,14Z,17Z)); TG(18:3(9Z,12Z,15Z)/18:1(9Z)/22:5(7Z,10Z,13Z,16Z,19Z)); TG(18:3(9Z,12Z,15Z)/18:1(9Z)/22:6(4Z,7Z,10Z,13Z,16Z,19Z)); TG(18:3(9Z,12Z,15Z)/18:2(9Z,12Z)/18:3(9Z,12Z,15Z)); TG(18:3(9Z,12Z,15Z)/18:2(9Z,12Z)/20:5(5Z,8Z,11Z,14Z,17Z)); TG(18:3(9Z,12Z,15Z)/18:2(9Z,12Z)/22:5(7Z,10Z,13Z,16Z,19Z)); TG(18:3(9Z,12Z,15Z)/18:2(9Z,12Z)/22:6(4Z,7Z,10Z,13Z,16Z,19Z)); TG(18:3(9Z,12Z,15Z)/18:3(9Z,12Z,15Z)/22:5(7Z,10Z,13Z,16Z,19Z)); TG(18:3(9Z,12Z,15Z)/18:3(9Z,12Z,15Z)/22:6(4Z,7Z,10Z,13Z,16Z,19Z)); TG(18:3(9Z,12Z,15Z)/20:4(5Z,8Z,11Z,14Z)/18:3(9Z,12Z,15Z)); TG(18:3(9Z,12Z,15Z)/20:4(5Z,8Z,11Z,14Z)/20:5(5Z,8Z,11Z,14Z,17Z)); TG(18:3(9Z,12Z,15Z)/20:4(5Z,8Z,11Z,14Z)/22:5(7Z,10Z,13Z,16Z,19Z)); TG(18:3(9Z,12Z,15Z)/20:4(5Z,8Z,11Z,14Z)/22:6(4Z,7Z,10Z,13Z,16Z,19Z)); TG(20:4(5Z,8Z,11Z,14Z)/14:0/18:3(9Z,12Z,15Z)); TG(20:4(5Z,8Z,11Z,14Z)/14:0/20:4(5Z,8Z,11Z,14Z)); TG(20:4(5Z,8Z,11Z,14Z)/16:0/18:3(9Z,12Z,15Z)); TG(20:4(5Z,8Z,11Z,14Z)/16:0/22:6(4Z,7Z,10Z,13Z,16Z,19Z)); TG(20:4(5Z,8Z,11Z,14Z)/18:0/18:3(9Z,12Z,15Z)); TG(20:4(5Z,8Z,11Z,14Z)/18:1(11Z)/20:4(5Z,8Z,11Z,14Z)); TG(20:4(5Z,8Z,11Z,14Z)/18:1(9Z)/18:3(9Z,12Z,15Z)); TG(20:4(5Z,8Z,11Z,14Z)/18:1(9Z)/20:5(5Z,8Z,11Z,14Z,17Z)); TG(20:4(5Z,8Z,11Z,14Z)/18:1(9Z)/22:5(7Z,10Z,13Z,16Z,19Z)); TG(20:4(5Z,8Z,11Z,14Z)/18:1(9Z)/22:6(4Z,7Z,10Z,13Z,16Z,19Z)); TG(20:4(5Z,8Z,11Z,14Z)/18:2(9Z,12Z)/18:3(9Z,12Z,15Z)); TG(20:4(5Z,8Z,11Z,14Z)/18:2(9Z,12Z)/20:5(5Z,8Z,11Z,14Z,17Z)); TG(20:4(5Z,8Z,11Z,14Z)/18:2(9Z,12Z)/22:5(7Z,10Z,13Z,16Z,19Z)); TG(20:4(5Z,8Z,11Z,14Z)/18:2(9Z,12Z)/22:6(4Z,7Z,10Z,13Z,16Z,19Z)); TG(20:4(5Z,8Z,11Z,14Z)/20:4(5Z,8Z,11Z,14Z)/18:3(9Z,12Z,15Z)); TG(20:4(5Z,8Z,11Z,14Z)/20:4(5Z,8Z,11Z,14Z)/22:6(4Z,7Z,10Z,13Z,16Z,19Z)); TG(20:5(5Z,8Z,11Z,14Z,17Z)/18:1(9Z)/20:5(5Z,8Z,11Z,14Z,17Z)); TG(20:5(5Z,8Z,11Z,14Z,17Z)/18:1(9Z)/22:5(7Z,10Z,13Z,16Z,19Z)); TG(20:5(5Z,8Z,11Z,14Z,17Z)/18:1(9Z)/22:6(4Z,7Z,10Z,13Z,16Z,19Z)); TG(20:5(5Z,8Z,11Z,14Z,17Z)/18:2(9Z,12Z)/20:5(5Z,8Z,11Z,14Z,17Z)); TG(20:5(5Z,8Z,11Z,14Z,17Z)/18:2(9Z,12Z)/22:5(7Z,10Z,13Z,16Z,19Z)); TG(20:5(5Z,8Z,11Z,14Z,17Z)/18:2(9Z,12Z)/22:6(4Z,7Z,10Z,13Z,16Z,19Z)); TG(20:5(5Z,8Z,11Z,14Z,17Z)/18:3(9Z,12Z,15Z)/20:5(5Z,8Z,11Z,14Z,17Z)); TG(20:5(5Z,8Z,11Z,14Z,17Z)/18:3(9Z,12Z,15Z)/22:5(7Z,10Z,13Z,16Z,19Z)); TG(20:5(5Z,8Z,11Z,14Z,17Z)/18:3(9Z,12Z,15Z)/22:6(4Z,7Z,10Z,13Z,16Z,19Z)); TG(22:5(7Z,10Z,13Z,16Z,19Z)/16:0/22:5(7Z,10Z,13Z,16Z,19Z)); TG(22:5(7Z,10Z,13Z,16Z,19Z)/16:0/22:6(4Z,7Z,10Z,13Z,16Z,19Z)); TG(22:5(7Z,10Z,13Z,16Z,19Z)/18:1(9Z)/22:5(7Z,10Z,13Z,16Z,19Z)); TG(22:5(7Z,10Z,13Z,16Z,19Z)/18:1(9Z)/22:6(4Z,7Z,10Z,13Z,16Z,19Z)); TG(22:5(7Z,10Z,13Z,16Z,19Z)/18:2(9Z,12Z)/22:5(7Z,10Z,13Z,16Z,19Z)); TG(22:5(7Z,10Z,13Z,16Z,19Z)/18:2(9Z,12Z)/22:6(4Z,7Z,10Z,13Z,16Z,19Z)); TG(22:5(7Z,10Z,13Z,16Z,19Z)/18:3(9Z,12Z,15Z)/22:5(7Z,10Z,13Z,16Z,19Z)); TG(22:5(7Z,10Z,13Z,16Z,19Z)/18:3(9Z,12Z,15Z)/22:6(4Z,7Z,10Z,13Z,16Z,19Z)); TG(22:5(7Z,10Z,13Z,16Z,19Z)/20:4(5Z,8Z,11Z,14Z)/22:5(7Z,10Z,13Z,16Z,19Z)); TG(22:5(7Z,10Z,13Z,16Z,19Z)/20:4(5Z,8Z,11Z,14Z)/22:6(4Z,7Z,10Z,13Z,16Z,19Z)); TG(22:5(7Z,10Z,13Z,16Z,19Z)/20:5(5Z,8Z,11Z,14Z,17Z)/22:5(7Z,10Z,13Z,16Z,19Z)); TG(22:5(7Z,10Z,13Z,16Z,19Z)/20:5(5Z,8Z,11Z,14Z,17Z)/22:6(4Z,7Z,10Z,13Z,16Z,19Z)); TG(22:5(7Z,10Z,13Z,16Z,19Z)/22:5(7Z,10Z,13Z,16Z,19Z)/22:6(4Z,7Z,10Z,13Z,16Z,19Z)); TG(22:6(4Z,7Z,10Z,13Z,16Z,19Z)/16:1(9Z)/22:6(4Z,7Z,10Z,13Z,16Z,19Z)); TG(22:6(4Z,7Z,10Z,13Z,16Z,19Z)/18:0/22:6(4Z,7Z,10Z,13Z,16Z,19Z)); TG(22:6(4Z,7Z,10Z,13Z,16Z,19Z)/18:2(9Z,12Z)/22:6(4Z,7Z,10Z,13Z,16Z,19Z)); TG(22:6(4Z,7Z,10Z,13Z,16Z,19Z)/18:3(9Z,12Z,15Z)/22:6(4Z,7Z,10Z,13Z,16Z,19Z)); TG(22:6(4Z,7Z,10Z,13Z,16Z,19Z)/20:4(5Z,8Z,11Z,14Z)/22:6(4Z,7Z,10Z,13Z,16Z,19Z)); TG(22:6(4Z,7Z,10Z,13Z,16Z,19Z)/20:5(5Z,8Z,11Z,14Z,17Z)/22:6(4Z,7Z,10Z,13Z,16Z,19Z)); TG(22:6(4Z,7Z,10Z,13Z,16Z,19Z)/22:5(7Z,10Z,13Z,16Z,19Z)/22:6(4Z,7Z,10Z,13Z,16Z,19Z)); TG(22:6(4Z,7Z,10Z,13Z,16Z,19Z)/22:6(4Z,7Z,10Z,13Z,16Z,19Z)/22:6(4Z,7Z,10Z,13Z,16Z,19Z)); TG(8:0/8:0/8:0); TG(12:0/12:0/12:0); TG(15:0/16:0/20:2(11Z,14Z)); TG(15:0/16:0/20:3(8Z,11Z,14Z)); TG(15:0/16:0/20:4(5Z,8Z,11Z,14Z)); TG(15:0/18:0/18:2(9Z,12Z)); TG(15:0/18:0/18:3(9Z,12Z,15Z)); TG(15:0/18:1(9Z)/16:0); TG(15:0/18:1(9Z)/16:1(9Z)); TG(15:0/18:1(9Z)/18:1(9Z)); TG(15:0/18:1(9Z)/18:2(9Z,12Z)); TG(15:0/18:1(9Z)/18:3(9Z,12Z,15Z)); TG(15:0/18:2(9Z,12Z)/16:0); TG(15:0/18:2(9Z,12Z)/18:2(9Z,12Z)); TG(15:0/20:0/14:1(9Z)); TG(15:0/20:1(11Z)/14:0); Palmityl-CoA; Heptadecanoyl CoA; Stearoyl-CoA; Eicosanoyl-CoA; Acetyl-CoA; Propionyl-CoA; Butyryl-CoA; Pentanoyl-CoA; Heptanoyl-CoA; Octanoyl-CoA; Nonanoyl-CoA; Decanoyl-CoA (n-C10:0CoA); Undecanoyl-CoA; Lauroyl-CoA; Tetracosanoyl-CoA; Crotonoyl-CoA; Glutaconyl-CoA; trans-2-Hexenoyl-CoA; (2E)-Octenoyl-CoA; (2E)-Decenoyl-CoA; (2E)-Tetradecenoyl-CoA; 3Z-dodecenoyl-CoA; (2E)-Dodecenoyl-CoA; Isobutyryl-CoA; 2-Methylhexanoyl-CoA; Isovaleryl-CoA; Pristanoyl-CoA; LysoPA(O-18:0/0:0); LysoPA(P-16:0/0:0); 2-Methylbutyryl-CoA; Acrylyl-CoA; (2E)-Hexadecenoyl-CoA; trans-Octadec-2-enoyl-CoA; Hexanoyl-CoA; Glycerol 3-phosphate; Coenzyme A

Pathways
CDP-diacylglycerol biosynthesis; Glycerolipid metabolism (map00561); Glycerophospholipid metabolism (map00564); triacylglycerol biosynthesis

Gene Ontology
Biological process: regulation of TOR signaling cascade; CDP-diacylglycerol biosynthetic process; triglyceride biosynthetic process; phosphatidic acid biosynthetic process; small molecule metabolic process
Cellular component: endoplasmic reticulum membrane; integral to membrane
Function: catalytic activity; transferase activity; transferase activity, transferring acyl groups; transferase activity, transferring acyl groups other than amino-acyl groups; acyltransferase activity
Molecular function: glycerol-3-phosphate O-acyltransferase activity
Process: metabolic process

References
PMID 14702039, PMID 15489334, PMID 18669648, PMID 12975309, PMID 19007248, PMID 15221005, PMID 17002884, PMID 17170135

Protein: Glycerol-3-phosphate acyltransferase 3 (gene AGPAT9, UniProt Q53EU6, HMDBP07314, locus 4q21.23); also called 1-AGP acyltransferase 9, 1-AGPAT 9, 1-acylglycerol-3-phosphate O-acyltransferase 9, Acyl-CoA:glycerol-3-phosphate acyltransferase 3, GPAT-3, LPAAT-theta, Lung cancer metastasis-associated protein 1, Lysophosphatidic acid acyltransferase theta, MAG-1, hGPAT3